GADD45A (growth arrest and DNA-damage-inducible, alpha)
Signalling relations curated in SPIKE. Organism: Homo sapiens.

Member of: GADD45s (family)
Upstream: TIA1 inhibits (-) GADD45A by translational regulation [Reinhardt 2011, PMID 21173571]
Upstream: HNRNPD inhibits (-) GADD45A by mrna stability [Reinhardt 2011, PMID 21173571]
Upstream: HNRNPA0 activates (+) GADD45A by mrna stability [Reinhardt 2011, PMID 21173571]
Upstream: PARN activates (+) GADD45A by mrna stability [Reinhardt 2010, PMID 20932473]
Upstream: TIAL1 inhibits (-) GADD45A by translational regulation [Reinhardt 2011, PMID 21173571]
Upstream: NF-Y activates (+) GADD45A by transcription regulation [Hirose 2003, PMID 14586402]
Upstream: Foxos activates (+) GADD45A by transcription regulation [van der Horst 2007, PMID 17522590]
Upstream: FOXO3 activates (+) GADD45A by transcription regulation [Brunet 2004, PMID 14976264]
Upstream: ATF2 activates (+) GADD45A by transcription regulation [Maekawa 2008, PMID 17700520]
Upstream: SMARCA4 activates (+) GADD45A by transcription regulation [Gong 2008, PMID 18414052]
Upstream: SWI/SNF activates (+) GADD45A by transcription regulation [Gong 2008, PMID 18414052]
Upstream: TP53 activates (+) GADD45A by transcription regulation [Zhan 2005, PMID 15603758] [Jin 2003, PMID 14627995] [Schumm 2006, PMID 16990795]
Upstream: BRCA1 activates (+) GADD45A by transcription regulation [Andersen 2005, PMID 15650754] [Chen 1999, PMID 10528224]
Upstream: TRIM28 inhibits (-) GADD45A by transcription regulation [Li 2007, PMID 17942393]
Upstream: MAPK14 activates (+) GADD45A by transcription regulation [Oh-Hashi 2001, PMID 11163539]
Downstream: GADD45A inhibits (-) CycB-Cdc2 by physical interaction, acting on CDK1 [Vairapandi 2002, PMID 12124778]
Downstream: GADD45A activates (+) MAP2K4 by physical interaction [Harkin 1999, PMID 10367887]
Downstream: GADD45A activates (+) MAPK14 by transcription regulation [Bulavin 2003, PMID 12748288]
Interacts with: RXRA (IP) [PMID 16189514]; CDK1 (IP) [PMID 16189514]; RARA [PMID 10872826]; MAP2K6 (Y2H) [PMID 17145710]; PPARA (IP) [PMID 16189514]; FTL (IP) [PMID 16169070]; DCTN2 (IP) [PMID 16189514]; PCNA (IP) [PMID 16189514]; GADD45G (IP) [PMID 16189514]; GADD45GIP1 [PMID 12716909]; MAP3K4 (Y2H) [PMID 17145710]; CDKN1A (IP) [PMID 16189514]